HAGH (Homo sapiens): relations recorded in KEGG
Pathway Commons derived these pairs by rule from the database's reactions. Any PMIDs belong to those reactions, and may not test the pair.

HAGH catalyses a step that precedes the step catalysed by GGT5 [PMID 1676842]; GPX4 [PMID 7476373, 8550579, 12427732, 15117945, 15802613, 17015272 and 2 more]; GPX6; GSS; GSTA1 [PMID 8431482]; GSTA2 [PMID 8431482]; GSTA3; GSTA4; GSTA5; GSTK1 [PMID 8244977, 8550579, 9380738, 9705753, 9755286, 10409626 and 2 more]; GSTM1; GSTM2; GSTM3; GSTM4 [PMID 31589826]; GSTM5; GSTO1 [PMID 10783391]; GSTO2; GSTP1; GSTT1; GSTT2; GSTZ1 [PMID 8244977, 8550579, 9380738, 9705753, 9755286, 10409626 and 3 more]; MGST1 [PMID 8244977, 8550579, 9380738, 9705753, 9755286, 10409626 and 2 more]; MGST2; MGST3; TXNDC12.